Reaction: O-Methylsterigmatocystin <=> Aflatoxin G1
KEGG reaction R10483

## Equation
O-Methylsterigmatocystin <=> Aflatoxin G1

## Compounds
O-Methylsterigmatocystin (C03686, C19H14O6)
Aflatoxin G1 (C16755, C17H12O7)

## Substrate-product pairs
O-Methylsterigmatocystin / Aflatoxin G1 (RC03161)

## Pathways
Aflatoxin biosynthesis (map00254)
Metabolic pathways (map01100)
Biosynthesis of secondary metabolites (map01110)

## Comment
G-aflatoxin synthase
unclear reaction
